EC 3.4.17.B1: Sulfolobus solfataricus carboxypeptidase (BRENDA)
Reaction: Release of basic, acidic and aromatic amino acids from the respective benzoylglycated and benzyloxycarbonylated amino acids. Slow hydrolysis of aliphatic amino acids. No activity with benzyloxycarbonyl-Pro and benzyloxycarbonyl-Trp
Class: Hydrolases > Acting on peptide bonds (peptidases) > Metallocarboxypeptidases
Synonyms: carboxypeptidase, carboxypeptidase S1, CPS, cpsA, CPSso, M20.008, SSO1355, thermostable carboxypeptidase 1

Villa, A.; Zecca, L.; Fusi, P.; Colombo, S.; Tedeschi, G.; Tortora, P. Structural features responsible for kinetic thermal stability of a carboxypeptidase from the archaebacterium Sulfolobus solfataricus (1993), Biochem. J., 295, 827-831.
Organisms: Saccharolobus solfataricus, Saccharolobus solfataricus P2, Saccharolobus solfataricus MT-4 / DSM 5833
Protein: cpsA1 (P80092) [Saccharolobus solfataricus, Saccharolobus solfataricus P2]
Natural substrates and products: peptide + H2O -> ? [Saccharolobus solfataricus, Saccharolobus solfataricus MT-4 / DSM 5833]; protein + H2O -> peptides [Saccharolobus solfataricus, Saccharolobus solfataricus MT-4 / DSM 5833]
Substrates and products: benzoyl-glycyl-arginine + H2O -> ? [Saccharolobus solfataricus, Saccharolobus solfataricus MT-4 / DSM 5833]
Metals and ions: Zn2+ (metalloprotease, dependent on, reversible inactivation upon metal depletion) [Saccharolobus solfataricus]; Zn2+ (removal of Zn2+ by dialysis leads to reversible activity loss, which is promptly restored by addition of 0.08 mM ZnCl2 to the assay mixture) [Saccharolobus solfataricus]
Inhibitors (-): EDTA [Saccharolobus solfataricus]
Temperature optimum: calculation of activation energies, thermodynamics [Saccharolobus solfataricus]
pH stability: at the extremes of the pH-stability curve, NaCl does not affect the inactivation rate, confirming the stabilizing role of intramolecular ionic bonds, as a pH-dependent decrease in stability is likely to occur from breaking of salt bridges involved in maintaining the native conformation of the protein [Saccharolobus solfataricus]
Thermal stability: 70 °C (inactivation rate constants of both holo- and apo-enzyme is determined at 70°C over a broad pH range. At pH values below 5.7, the metal-depleted enzyme is substantially more stable than the native form, a probable consequence of a reduction in electrostatic repulsion. In contrast, at any pH value above 5.7 loss of Zn2+ severely impairs enzyme stability. Below pH 5 the apoenzyme is also significantly destabilized) [Saccharolobus solfataricus]; 80 °C (holoenzyme is stable at 80°C, while the apoenzyme is rapidly inactivated) [Saccharolobus solfataricus]; 80 °C (first-order irreversible thermal inactivation of the metal-depleted enzyme shows an activation energy value of 205.6 kJ/mol, which is considerably lower than that of the holoenzyme (494.4 kJ/mol). The values of activation free energies, enthalpies and entropies also dropp with metal removal. Thermal inactivation of the apoenzyme is very quick at 80°C, whereas the holoenzyme is stable at the same temperature. The bivalent cation exhibits a major stabilizing role. Chaotropic salts strongly destabilize the holoenzyme, showing that hydrophobic interactions are involved in maintaining the native conformation of the enzyme. The inactivation rate is also increased by sodium sulfate, acetate and chloride, which are not chaotropes, indicating that one or more salt bridges concur in stabilizing the active enzyme) [Saccharolobus solfataricus]
Names used: M20.008 (Merops-ID) [Saccharolobus solfataricus]

Colombo, S.; D'Auria, S.; Fusi, P.; Zecca, L.; Raia, C.A.; Tortora, P. Purification and characterization of a thermostable carboxypeptidase from the extreme thermophilic archaebacterium Sulfolobus solfataricus (1992), Eur. J. Biochem., 206, 349-357.
Organisms: Saccharolobus solfataricus, Saccharolobus solfataricus P2
Protein: cpsA1 (P80092) (strain MT-4, ATCC 49155) [Saccharolobus solfataricus, Saccharolobus solfataricus P2]
Natural substrates and products: peptide + H2O -> ? [Saccharolobus solfataricus, Saccharolobus solfataricus P2]; protein + H2O -> peptides [Saccharolobus solfataricus]
Substrates and products: benzoyl-glycyl-arginine + H2O -> ? [Saccharolobus solfataricus]; benzoyl-glycyl-L-lysine + H2O -> benzoyl-glycine + L-lysine [Saccharolobus solfataricus]; benzoyl-glycyl-lysine + H2O -> ? [Saccharolobus solfataricus]; benzyloxycarbonyl-Ala-Ser-methyl ester + H2O -> ? [Saccharolobus solfataricus]; benzyloxycarbonyl-Ala-Val-methyl ester + H2O -> ? [Saccharolobus solfataricus]; benzyloxycarbonyl-Arg + H2O -> ? [Saccharolobus solfataricus]; benzyloxycarbonyl-Asp + H2O -> ? [Saccharolobus solfataricus]; benzyloxycarbonyl-Glu-methyl ester + H2O -> ? [Saccharolobus solfataricus]; benzyloxycarbonyl-Gly-Gly-Phe + H2O -> ? (best substrate) [Saccharolobus solfataricus, Saccharolobus solfataricus P2]; benzyloxycarbonyl-L-Arg + H2O -> benzyloxycarbonate + L-Arg [Saccharolobus solfataricus]; benzyloxycarbonyl-Leu-Ala-methyl ester + H2O -> ? [Saccharolobus solfataricus]; benzyloxycarbonyl-Leu-Gly-methyl ester + H2O -> ? [Saccharolobus solfataricus]; benzyloxycarbonyl-Phe + H2O -> ? [Saccharolobus solfataricus]; benzyloxycarbonyl-Phe-Leu + H2O -> benzyloxycarbonyl-Phe + Leu [Saccharolobus solfataricus, Saccharolobus solfataricus P2]; benzyloxycarbonyl-Tyr-ethyl ester + H2O -> ? [Saccharolobus solfataricus]; enzyme also shows esterase activity, no activity with 4-nitroanilide substrates [Saccharolobus solfataricus, Saccharolobus solfataricus P2]; peptide + H2O -> ? (broad substrate specificity, overview) [Saccharolobus solfataricus, Saccharolobus solfataricus P2]; protein + H2O -> peptides (broad substrate specificity, overview) [Saccharolobus solfataricus]
Metals and ions: Co2+ (can partially substitute for Zn2+, activates) [Saccharolobus solfataricus]; Ni2+, Mn2+, Ca2+, and Mg2+ are ineffective [Saccharolobus solfataricus]; Zn2+ (metalloprotease, dependent on) [Saccharolobus solfataricus]
Inhibitors (-): EDTA (complete inhibition, can be reversed by Zn2+ or to a lesser extent by Co2+) [Saccharolobus solfataricus]; o-phenanthroline [Saccharolobus solfataricus]
KM: 0.061 mM for benzyloxycarbonyl-L-Arg (pH 6.5, 60°C) [Saccharolobus solfataricus]; 0.17 mM for benzoyl-glycyl-arginine (pH 6.5, 60°C) [Saccharolobus solfataricus]; 0.22 mM for Benzyloxycarbonyl-Asp (pH 6.5, 60°C) [Saccharolobus solfataricus]; 0.23 mM for benzoyl-glycyl-L-lysine (pH 6.5, 60°C) [Saccharolobus solfataricus]; 0.31 mM for benzyloxycarbonyl-Phe (pH 6.5, 60°C) [Saccharolobus solfataricus]; 0.69 mM for benzyloxycarbonyl-Gly-Gly-Phe (pH 6.5, 60°C) [Saccharolobus solfataricus]
kcat: 0.97 s-1 for benzoyl-glycyl-arginine (pH 6.5, 60°C) [Saccharolobus solfataricus]; 3.4 s-1 for benzyloxycarbonyl-Phe (pH 6.5, 60°C) [Saccharolobus solfataricus]; 6 s-1 for Benzyloxycarbonyl-Asp (pH 6.5, 60°C) [Saccharolobus solfataricus]; 10.4 s-1 for Benzyloxycarbonyl-Arg (pH 6.5, 60°C) [Saccharolobus solfataricus]; 16.6 s-1 for benzoyl-glycyl-arginine (pH 6.5, 60°C) [Saccharolobus solfataricus]; 21.2 s-1 for benzoyl-glycyl-lysine (pH 6.5, 60°C) [Saccharolobus solfataricus]; 36.4 s-1 for benzyloxycarbonyl-Gly-Gly-Phe (pH 6.5, 60°C) [Saccharolobus solfataricus]
Specific activity: substrate specificity, esterase activity [Saccharolobus solfataricus]; 4.1 µmol/min/mg (purified enzyme, substrate benzyloxycarbonyl-Phe) [Saccharolobus solfataricus]; 8.6 µmol/min/mg (purified enzyme, substrate benzyloxycarbonyl-Asp) [Saccharolobus solfataricus]; 16.3 µmol/min/mg (purified enzyme, substrate benzyloxycarbonyl-Arg) [Saccharolobus solfataricus]; 21.9 µmol/min/mg (purified enzyme, substrate benzoyl-glycyl-arginine) [Saccharolobus solfataricus]; 27.2 µmol/min/mg (purified enzyme, substrate benzoyl-glycyl-lysine) [Saccharolobus solfataricus]; 38.7 µmol/min/mg (purified enzyme, substrate benzyloxycarbonyl-Gly-Gly-Phe) [Saccharolobus solfataricus]
Localisation: intracellular [Saccharolobus solfataricus]
Subunits: tetramer (4 * 42000, SDS-PAGE) [Saccharolobus solfataricus]
Molecular weight: 42000 Da (4 * 42000, SDS-PAGE) [Saccharolobus solfataricus]; 170000 Da (gel filtration) [Saccharolobus solfataricus]
pH optimum: 5.5-9 (broad optimum, assay at pH 6.5) [Saccharolobus solfataricus]
Temperature optimum: 60 °C (assay at) [Saccharolobus solfataricus]
Temperature range: 40-85 °C (linear increase, still active at room temperature) [Saccharolobus solfataricus]
pI: 5.9 (isoelectric focusing) [Saccharolobus solfataricus]
Thermal stability: 25 °C (instable at, glycerol stabilizes) [Saccharolobus solfataricus]; 85 °C (stable for 15 min) [Saccharolobus solfataricus]; 90 °C (85% remaining activity) [Saccharolobus solfataricus]; 95 °C (17% remaining activity) [Saccharolobus solfataricus]; 100 °C (inactivation) [Saccharolobus solfataricus]
Stability: 10% glycerol stabilizes [Saccharolobus solfataricus]; 13% remaining activity in 0.1% SDS at 70°C after 180 min, stable at 40°C [Saccharolobus solfataricus]; 40% remaining activity in 8 M urea after 55 min at 40°C [Saccharolobus solfataricus]
Organic solvents: acetonitril (93% remaining activity in 50% acetonitril at 40°C after 101 min, inactivation at 70°C) [Saccharolobus solfataricus]; Ethanol (90% remaining activity in pure ethanol at 40°C after 98 min, inactivation over this time period at 70°C, 2% remaining activity in 50% ethanol at 70°C) [Saccharolobus solfataricus]; Methanol (56% remaining activity in pure methanol at 40°C after 98 min, inactivation over this time period at 70°C, 11% remaining activity in 50% methanol at 70°C) [Saccharolobus solfataricus]; tetrahydrofuran (19% remaining activity in 50% tetrahydrofuran after 42 min at 40°C, nactivation at 70°C) [Saccharolobus solfataricus]
Purification: to electrophoretic homogeneity, 76fold [Saccharolobus solfataricus]
Names used: carboxypeptidase S1 [Saccharolobus solfataricus]; M20.008 (Merops-ID) [Saccharolobus solfataricus]; thermostable carboxypeptidase 1 [Saccharolobus solfataricus]

Fusi, P.; Villa, M.; Burlini, N.; Tortora, P.; Guerritore, A. Intracellular proteases from the extremely thermophilic archaebacterium Sulfolobus solfataricus (1991), Experientia, 47, 1057-1060.
Organisms: Saccharolobus solfataricus, Saccharolobus solfataricus MT-4 / DSM 5833
Natural substrates and products: peptide + H2O -> ? [Saccharolobus solfataricus, Saccharolobus solfataricus MT-4 / DSM 5833]; protein + H2O -> peptides [Saccharolobus solfataricus, Saccharolobus solfataricus MT-4 / DSM 5833]
Substrates and products: benzyloxycarbonyl-Asp + H2O -> ? [Saccharolobus solfataricus, Saccharolobus solfataricus MT-4 / DSM 5833]
Activators (+): leupeptin (activates) [Saccharolobus solfataricus]; not affected by EDTA, pepstatin, and bestatin, enzyme activity is increased 3 to 4fold when yeast extract instead of glucose is used in the cell culture medium [Saccharolobus solfataricus]; phosphoramidon (activates) [Saccharolobus solfataricus]; PMSF (activates) [Saccharolobus solfataricus]; tosyl-lysine chloromethyl ketone (activates) [Saccharolobus solfataricus]
Inhibitors (-): not affected by EDTA, pepstatin, and bestatin [Saccharolobus solfataricus]; o-phenanthroline [Saccharolobus solfataricus]; p-(chloromercuri)benzene sulfonate [Saccharolobus solfataricus]
Specific activity: 0.022 µmol/min/mg (crude cell extract, cells grown on glucose, exponential phase) [Saccharolobus solfataricus]; 0.029 µmol/min/mg (crude cell extract, cells grown on glucose, stationary phase) [Saccharolobus solfataricus]; 0.079 µmol/min/mg (crude cell extract, cells grown on yeast extract, stationary phase) [Saccharolobus solfataricus]; 0.095 µmol/min/mg (crude cell extract, cells grown on yeast extract, exponential phase) [Saccharolobus solfataricus]
Molecular weight: 160000 Da (gel filtration) [Saccharolobus solfataricus]
Thermal stability: 90 °C (stable at, 15 min, pH 7.0) [Saccharolobus solfataricus]
Purification: partial [Saccharolobus solfataricus]
Names used: M20.008 (Merops-ID) [Saccharolobus solfataricus]

Occhipinti, E.; Bec, N.; Gambirasio, B.; Baietta, G.; Martelli, P.L.; Casadio, R.; Balny, C.; Lange, R.; Tortora, P. Pressure and temperature as tools for investigating the role of individual non-covalent interactions in enzymatic reactions Sulfolobus solfataricus carboxypeptidase as a model enzyme (2006), Biochim. Biophys. Acta, 1764, 563-572.
Organisms: Saccharolobus solfataricus
Substrates and products: Bz-Gly + H2O -> benzoic acid + glycine; Fur-Gly + H2O -> furoic acid + glycine; L-Bz-Ala + H2O -> benzoic acid + L-alanine; L-Bz-Arg + H2O -> benzoic acid + L-arginine; L-Bz-Glu + H2O -> benzoic acid + L-glutamate; L-Bz-His + H2O -> benzoic acid + L-histidine; L-Bz-Leu + H2O -> benzoic acid + L-leucine; L-Bz-Met + H2O -> benzoic acid + L-methionine; L-Bz-Phe + H2O -> benzoic acid + L-phenylalanine; L-Fur-Leu + H2O -> furoic acid + L-leucine; L-Fur-Phe + H2O -> furoic acid + L-phenylalanine
Metals and ions: Zn2+
KM: 0.005 mM for L-Bz-His (at pH 8.0 and 35°C); 0.013 mM for L-Fur-Phe (at pH 6.5 and 35°C); 0.014 mM for L-Bz-Ala (at pH 6.5 and 35°C); 0.014 mM for L-Bz-Arg (at pH 6.5 and 35°C); 0.019 mM for L-Bz-Glu (at pH 6.5 and 35°C); 0.021 mM for L-Bz-His (at pH 6.5 and 35°C); 0.028 mM for L-Bz-Met (at pH 6.5 and 35°C); 0.028 mM for Fur-Gly (at pH 6.5 and 35°C); 0.034 mM for L-Bz-Phe (at pH 6.5 and 35°C); 0.043 mM for L-Bz-Phe (at pH 8.0 and 35°C); 0.061 mM for Bz-Gly (at pH 8.0 and 35°C); 0.103 mM for L-Fur-Leu (at pH 6.5 and 35°C); 0.143 mM for Bz-Gly (at pH 6.5 and 35°C); 0.144 mM for L-Bz-Phe (at pH 5.7 and 35°C); 0.149 mM for Bz-Gly (at pH 5.7 and 35°C); 0.181 mM for L-Bz-His (at pH 5.7 and 35°C); 0.501 mM for L-Bz-Leu (at pH 6.5 and 35°C)
kcat: 1.03 s-1 for Bz-Gly (at pH 5.7 and 35°C); 1.65 s-1 for Bz-Gly (at pH 8.0 and 35°C); 2.05 s-1 for L-Bz-His (at pH 8.0 and 35°C); 2.3 s-1 for Fur-Gly (at pH 6.5 and 35°C); 2.8 s-1 for L-Bz-Ala (at pH 6.5 and 35°C); 2.95 s-1 for L-Bz-Met (at pH 6.5 and 35°C); 3.25 s-1 for L-Fur-Phe (at pH 6.5 and 35°C); 3.58 s-1 for L-Fur-Leu (at pH 6.5 and 35°C); 3.63 s-1 for L-Bz-Arg (at pH 6.5 and 35°C); 4.15 s-1 for Bz-Gly (at pH 6.5 and 35°C); 4.3 s-1 for L-Bz-Glu (at pH 6.5 and 35°C); 4.3 s-1 for L-Bz-Phe (at pH 8.0 and 35°C); 4.57 s-1 for L-Bz-Phe (at pH 5.7 and 35°C); 4.87 s-1 for L-Bz-Phe (at pH 6.5 and 35°C); 7.77 s-1 for L-Bz-His (at pH 6.5 and 35°C); 8.35 s-1 for L-Bz-Leu (at pH 6.5 and 35°C); 8.83 s-1 for L-Bz-His (at pH 5.7 and 35°C)
pH range: 5.7-8
Temperature range: 35-65 °C
Cloning: expressed as an N-terminus His-tagged protein in Escherichia coli
Purification: by affinity chromatography
Application: effect of temperature and pressure on conformational modifications and enzyme-substrate interactions are generally dissimilar and barely predictable
Names used: CPS

Sommaruga, S.; De Palma, A.; Mauri, P.L.; Trisciani, M.; Basilico, F.; Martelli, P.L.; Casadio, R.; Tortora, P.; Occhipinti, E. A combined approach of mass spectrometry, molecular modeling, and site-directed mutagenesis highlights key structural features responsible for the thermostability of Sulfolobus solfataricus carboxypeptidase (2008), Proteins, 71, 1843-1852.
Organisms: Saccharolobus solfataricus
Protein: cpsA1 (P80092) (gene cpsA1)
Natural substrates and products: CPSso, unlike most known carboxypeptidases, removes any amino acid from the C-terminus of short peptides, with the sole exception of proline, and also hydrolyzes N-blocked amino acids, thus acting as an aminoacylase, overview
KM: kinetics and thermodynamics, recombinant His-tagged CPSso, overview
Variants: A380S (site-directed mutagenesis, the mutation does not affect enzyme activity); L376D (site-directed mutagenesis, the mutant displays higher values of thermodynamic activation parameters with respect to those of wild type and shows a dramatic drop in thermostability); L376N (site-directed mutagenesis, the mutant displays lower values of thermodynamic activation parameters with respect to those of wild type and shows a dramatic drop in thermostability); L7D (site-directed mutagenesis, the mutant displays higher values of thermodynamic activation parameters with respect to those of wild type and shows a dramatic drop in thermostability); L7N (site-directed mutagenesis, the mutant displays lower values of thermodynamic activation parameters with respect to those of wild type and shows a dramatic drop in thermostability)
Subunits: disulfide bridge formed by Cys286 and Cys293 and protease-resistant N- and C-terminal stretches, 3D-structure model, mass spectrometry, overview
pH optimum: 6.5 (assay at)
Temperature optimum: 22 °C (CPSso is maximally active at room temperature)
Thermal stability: hydrophobic interactions between Leu7 and Leu376 increase protein thermostability; 90 °C (about, stable up to)
Cloning: expression of His6-tagged wild-type and mutant CPSso in Escherichia coli strain BL21(DE3)
Purification: recombinant HIs6-tagged wild-type and mutant CPSso from Escherichia coli strain BL21(DE3) by nickel affinity chromatography
Names used: carboxypeptidase; CPSso

Colombo, S.; Toietta, G.; Zecca, L.; Vanoni, M.; Tortora, P. Molecular cloning, nucleotide sequence, and expression of a carboxypeptidase-encoding gene from the archaebacterium Sulfolobus solfataricus (1995), J. Bacteriol., 177, :5561-5566.
Organisms: Saccharolobus solfataricus
Protein: cpsA1 (P80092)
Substrates and products: benzyloxycarbonyl-Ala + H2O -> L-alanine + benzyloxycarbonate; benzyloxycarbonyl-Asp + H2O -> L-aspartate + benzyloxycarbonate; benzyloxycarbonyl-Gly-Gly-Phe + H2O -> ?; benzyloxycarbonyl-Phe + H2O -> L-phenylalanine + benzyloxycarbonate
Metals and ions: Zn2+ (metalloenzyme)
pH optimum: 6.5 (assay at)
Temperature optimum: 60 °C (assay at)
Cloning: expression in Escherichia coli
Names used: cpsA

Bec, N.; Villa, A.; Tortora, P.; Mozhaev, V.V.; Balny, C.; Lange, R. Enhanced stability of carboxypeptidase from Sulfolobus solfataricus at high pressure (1996), Biotechnol. Lett., 18, 483-488.
Organisms: Saccharolobus solfataricus, Saccharolobus solfataricus P2
Protein: cpsA1 (P80092) [Saccharolobus solfataricus, Saccharolobus solfataricus P2]
Substrates and products: N-[3-(2-Furylacryloyl)]-L-Ala-L-Lys + H2O -> N-[3-(2-Furylacryloyl)]-L-Ala + L-Lys [Saccharolobus solfataricus, Saccharolobus solfataricus P2]
KM: 0.38 mM for N-[3-(2-Furylacryloyl)]-L-Ala-L-Lys (pH 6.5, 50°C) [Saccharolobus solfataricus]
Temperature optimum: 85 °C [Saccharolobus solfataricus]
Thermal stability: 20 °C (stable for several days at room temperature in buffer containing 10 mM imidazole-HCl, 10 mM potassium acetate and 23 mM Tris-HCl, pH 7.2, in the presence of 2 mM 2-mercaptoethanol and 50% (v/v) glycerol) [Saccharolobus solfataricus]; 50 °C (in the absence of glycerol and 2-mercaptoethanol, at 50°C, the enzyme undergoes a slow thermal inactivation upon dilution in an aqueous buffer at pH 6.5. This loss of activity can be inhibited when the enzyme is maintained at high pressure. At higher temperatures, higher pressures (up to 400 MPa) are required to maintain the enzyme in its active state) [Saccharolobus solfataricus]; 50 °C (after 1 h of incubation at 50°C and 1 MPa in the absence of substrate, the activity is decreased by 30%. This effect is abolished when the enzyme is incubated at 200 MPa. Activity loss at atmospheric pressure is about 7% in 10 min, the activity can be stabilized completely at 300 MPa) [Saccharolobus solfataricus]; 90 °C (enzyme looses activity at the rate of 25% in 10 min, a pressure raise of 400 MPa results in a 4fold decrease of the inactivation rate) [Saccharolobus solfataricus]
Stability: after dilution of the carboxypeptidase in MES buffer, pH 6.5, in the absence of glycerol and 2-mercaptoethanol, the enzyme undergoes a slow loss of activity [Saccharolobus solfataricus]; in the absence of glycerol and beta-mercaptoethanol, at 50°C, the enzyme undergoes a slow thermal inactivation upon dilution in an aqueous buffer at pH 6.5. This loss of activity can be inhibited when the enzyme is maintained at high pressure. At higher temperatures, higher pressures (up to 400 MPa) are required to maintain the enzyme in its active state. [Saccharolobus solfataricus]; inactivation is strongly temperature and pressure dependent [Saccharolobus solfataricus]
Storage: -20°C, buffer containing 10 mM imidazole-HCl, 10 mM potassium acetate and 23 mM Tris-HCl, pH 7.2, in the presence of 2 mM beta-mercaptoethanol and 50% (v/v) glycerol [Saccharolobus solfataricus]

Occhipinti, E.; Martelli, P.L.; Spinozzi, F.; Corsi, F.; Formantici, C.; Molteni, L.; Amenitsch, H.; Mariani, P.; Tortora, P.; Casadio, R. 3D structure of Sulfolobus solfataricus carboxypeptidase developed by molecular modeling is confirmed by site-directed mutagenesis and small angle X-ray scattering (2003), Biophys. J., 85, 1165-1175.
Organisms: Saccharolobus solfataricus
Substrates and products: benzoyl-L-arginine + H2O -> benzoic acid + L-arginine
Metals and ions: Zn2+ (zinc-metalloenzyme, contains about one Zn2+ per subunit)
Subunits: tetramer
Molecular weight: 43000 Da
pH optimum: 6.5 (assay at)
Temperature optimum: 60 °C (assay at)
Crystal structure: 3D structure is developed by a molecular modeling approach. The Monte Carlo method is used to compare the crystallographic coordinates of the possible molecular structures for the enzyme with the small angle X-ray scattering profiles
Purification: Wild-type and mutated histidine-tagged enzyme are purified by Ni-chelate affinity chromatography
Names used: CPSso

Sommaruga, S.; Galbiati, E.; Penaranda-Avila, J.; Brambilla, C.; Tortora, P.; Colombo, M.; Prosperi, D. Immobilization of carboxypeptidase from Sulfolobus solfataricus on magnetic nanoparticles improves enzyme stability and functionality in organic media (2014), BMC Biotechnol., 14, 82.
Organisms: Saccharolobus solfataricus, Saccharolobus solfataricus P2
Protein: cpsA1 (P80092) [Saccharolobus solfataricus, Saccharolobus solfataricus P2]
Substrates and products: benzoyl-L-arginine + H2O -> benzoic acid + L-arginine [Saccharolobus solfataricus, Saccharolobus solfataricus P2]; furylacryloyl-L-phenylalanine + H2O -> furylacrylic acid + L-phenylalanine [Saccharolobus solfataricus, Saccharolobus solfataricus P2]
pH optimum: 6.5 (assay at) [Saccharolobus solfataricus]
Temperature optimum: 60 °C (assay at) [Saccharolobus solfataricus]
Thermal stability: 25 °C (the enzyme gradually loses its activity resulting in a complete inactivation after 96 h. The nanobioconjugate of the enzyme immobilized on silica-coated magnetic nanoparticles leads to a substantial increase in stability, up to 85% of initial activity being retained after 96 h) [Saccharolobus solfataricus]; 40 °C (in the presence of ethanol at 40°C and various concentrations the inactivation profiles shows that the enzyme has a residual activity of 50% after 6 h, which decreases to 20% after 24 h incubation. The nanobioconjugate of the enzyme immobilized on silica-coated magnetic nanoparticles reveales a significantly improved stability in ethanol at the different tested concentrations compared with free enzyme, up to 80-90% of residual activity after 6 h, and 70% after 24 h incubation in 80% ethanol being retained) [Saccharolobus solfataricus]
Stability: immobilization of the enzyme on magnetic nanoparticles improves long-term stability at room temperature compared to the free native enzyme and also results in a significantly higher stability in organic solvents at 40°C [Saccharolobus solfataricus]
Organic solvents: dimethylformamide (the enzyme gradually loses its activity by increasing the dimethylformamide in the solvent mixture, while the nanobioconiugate retains 80% of residual activity even in the presence of 80% dimethylformamide) [Saccharolobus solfataricus]; Ethanol (nanobioconjugate of the enzyme immobilized on silica-coated magnetic nanoparticles exhibits enhanced stability in aqueous media at room temperature as well as in different organic solvents. The improved stability in ethanol paves the way to possible applications of immobilized enzyme, in particular as a biocatalyst for the synthesis of N-blocked amino acids) [Saccharolobus solfataricus]
Purification: affinity purification of histidine-tagged enzyme [Saccharolobus solfataricus]
Application: synthesis (nanobioconjugate of the enzyme immobilized on silica-coated magnetic nanoparticles exhibits enhanced stability in aqueous media at room temperature as well as in different organic solvents. The improved stability in ethanol paves the way to possible applications of the immobilized enzyme, in particular as a biocatalyst for the synthesis of N-blocked amino acids. Another potential application might be amino acid racemate resolution, a critical and expensive step in chemical synthesis) [Saccharolobus solfataricus]
Names used: CPSso [Saccharolobus solfataricus]; SSO1355 (locus name) [Saccharolobus solfataricus]